A KEGG ortholog group

Pathways:
  Huntington disease (map05016)
  Pathways of neurodegeneration - multiple diseases (map05022)

Diseases:
  Huntington disease (H00059)

Functional classification:
  KEGG Orthology (KO) > Brite Hierarchies > Protein families: genetic information processing > Messenger RNA biogenesis
  KEGG Orthology (KO) > Brite Hierarchies > Protein families: genetic information processing > Membrane trafficking
  KEGG Orthology (KO) > Brite Hierarchies > Protein families: genetic information processing > Mitochondrial biogenesis
  Messenger RNA biogenesis > Eukaryotic type > mRNA surveillance and transport factors > mRNA cycle factors > Common to processing body (P body) and stress granule
  Membrane trafficking > Endocytosis > Rab GTPases and associated proteins > Rab associated proteins
  Mitochondrial biogenesis > Mitochondrial quality control factors > Regulator of mitochondrial biogenesis > Other regulator of mitochondrial biogenesis

Name of this ortholog: huntingtin
KEGG ortholog K04533
Symbol: HD

Genes in model organisms:
  Homo sapiens (human): HTT
  Mus musculus (house mouse): Htt
  Drosophila melanogaster (fruit fly): htt
  Rattus norvegicus (rat): Htt
  Danio rerio (zebrafish): htt

References:
  A novel gene containing a trinucleotide repeat that is expanded and unstable on Huntington's disease chromosomes. The Huntington's Disease Collaborative Research Group. Cell 72:971-83 (1993) PMID:8458085
  Tourette C et al. A large scale Huntingtin protein interaction network implicates Rho GTPase signaling pathways in Huntington disease. J Biol Chem 289:6709-26 (2014) doi:10.1074/jbc.M113.523696
